antroquinonol
Homo sapiens, Comparative Toxicogenomics Database, MeSH C545357

Antroquinonol results in decreased phosphorylation of protein:
- MAPK1, MAPK3, RELA (PMID 25656647)
- EIF4EBP1, MTOR (PMID 19723512)

Antroquinonol results in decreased expression of protein:
- JUN (PMID 25656647)

Interactions in context:
- antroquinonol results in decreased expression of and results in decreased localization of CCND1 protein (PMID 19723512)
- antroquinonol results in decreased expression of and results in decreased localization of CCNE1 protein (PMID 19723512)
- antroquinonol inhibits the reaction [Tetradecanoylphorbol Acetate results in decreased expression of CDH1 protein] (PMID 25656647)
- antroquinonol inhibits the reaction [Tetradecanoylphorbol Acetate results in increased expression of CDH2 protein] (PMID 25656647)
- antroquinonol results in decreased expression of and results in decreased localization of CDK2 protein (PMID 19723512)
- antroquinonol results in decreased expression of and results in decreased localization of CDK4 protein (PMID 19723512)
- antroquinonol inhibits the reaction [Tetradecanoylphorbol Acetate results in increased expression of JUN protein] (PMID 25656647)
- antroquinonol inhibits the reaction [Tetradecanoylphorbol Acetate results in increased phosphorylation of MAPK1 protein] (PMID 25656647)
- antroquinonol inhibits the reaction [Tetradecanoylphorbol Acetate results in increased phosphorylation of MAPK3 protein] (PMID 25656647)
- antroquinonol inhibits the reaction [Tetradecanoylphorbol Acetate results in increased expression of MMP9 mRNA] (PMID 25656647)
- antroquinonol inhibits the reaction [Tetradecanoylphorbol Acetate results in increased expression of MMP9 protein] (PMID 25656647)
- antroquinonol inhibits the reaction [Tetradecanoylphorbol Acetate results in increased phosphorylation of NFKBIA protein] (PMID 25656647)
- antroquinonol inhibits the reaction [Tetradecanoylphorbol Acetate results in increased phosphorylation of RELA protein] (PMID 25656647)
- antroquinonol inhibits the reaction [Tetradecanoylphorbol Acetate results in increased expression of SNAI1 protein] (PMID 25656647)
- antroquinonol promotes the reaction [TSC2 protein binds to TSC1 protein] (PMID 19723512)

Effects on cell and tissue processes:
- antroquinonol results in decreased apoptotic process, in Hep G2 Cells (PMID 19723512)
- antroquinonol results in increased apoptotic process, in Liver, Cell Line, Tumor (PMID 19723512)
- antroquinonol results in decreased cell cycle, in Hep G2 Cells (PMID 19723512)
- antroquinonol results in decreased cell cycle, in Liver, Cell Line, Tumor (PMID 19723512)
- antroquinonol results in increased cell death, in Colon, Cell Line, Tumor (PMID 26235807)
- antroquinonol inhibits the reaction [Tetradecanoylphorbol Acetate results in increased positive regulation of cell migration], in MCF-7 Cells (PMID 25656647)
- antroquinonol results in decreased positive regulation of cell migration, in Breast, Cell Line, Tumor (PMID 25656647)
- antroquinonol inhibits the reaction [Tetradecanoylphorbol Acetate results in increased positive regulation of epithelial to mesenchymal transition], in MCF-7 Cells (PMID 25656647)
- antroquinonol inhibits the reaction [Tetradecanoylphorbol Acetate results in increased positive regulation of ERK1 and ERK2 cascade], in MCF-7 Cells (PMID 25656647)
- antroquinonol results in decreased positive regulation of ERK1 and ERK2 cascade, in Breast, Cell Line, Tumor (PMID 25656647)
- antroquinonol inhibits the reaction [Tetradecanoylphorbol Acetate results in increased positive regulation of NF-kappaB transcription factor activity], in MCF-7 Cells (PMID 25656647)
- antroquinonol results in decreased positive regulation of NF-kappaB transcription factor activity, in Breast, Cell Line, Tumor (PMID 25656647)
- antroquinonol inhibits the reaction [Tetradecanoylphorbol Acetate results in increased positive regulation of protein kinase B signaling], in MCF-7 Cells (PMID 25656647)
- antroquinonol results in decreased positive regulation of protein kinase B signaling, in Breast, Cell Line, Tumor (PMID 25656647)
- antroquinonol results in decreased regulation of mitochondrial membrane potential, in Liver, Cell Line, Tumor (PMID 19723512)
